MNXR179929: Bc15

Reaction: C00123_biomass (MNXM496853) + a tRNALeu (MNXM90880) = L-Leucyl-tRNA (MNXM739507)
Not balanced or not checked.
Compounds:
- C00123_biomass (MNXM496853; seedM:cpd29882)
- a tRNALeu (MNXM90880; metacycM:LEU-tRNAs), C28H34N11O21P3*, charge -3, SMILES [*]OP(=O)([O-])OC[C@H]1O[C@@H](N2C=CC(N)=NC2=O)[C@H](O)[C@@H]1OP(=O)([O-])OC[C@H]1O[C@@H](N2C=CC(N)=NC2=O)[C@H](O)[C@@H]1OP(=O)([O-])OC[C@H]1O[C@@H](N2C=NC3=C(N)N=CN=C32)[C@H](O)[C@@H]1O
- L-Leucyl-tRNA (MNXM739507; seedM:cpd12003)

The same reaction in each source database:
- ModelSEED rxn31614 (Bc15): L-Leucyl-tRNA = tRNA(Leu) + C00123_biomass
